Relations of Homo sapiens INS in Comparative Toxicogenomics Database, through Pathway Commons (part 1 of 4)
Gene-to-gene relations here were derived automatically, often by joining two papers through a shared chemical. They need not mean that one gene acts on the other.

INS catalyses a step that follows the step catalysed by ABCC2 [PMID 20960276, 26364587, 29681089]; ABL1 [PMID 33070465]; ACSL5 [PMID 32347412]; AGT [PMID 20960276, 26364587, 29084084]; BDNF [PMID 17172126, 20960276, 26364587]; BIRC5 [PMID 32497533]; CAV1 [PMID 18296501, 20960276, 26364587]; CD28 [PMID 14607919, 20960276, 26364587]; CGB3 [PMID 11889176, 19541795, 20667998, 21427060]; CGB5 [PMID 11889176, 19541795, 20667998, 21427060]; CGB8 [PMID 11889176, 19541795, 20667998, 21427060]; CPD [PMID 20960276, 21688280, 26364587]; CPS1 [PMID 14718356, 20960276, 26364587]; CPT2; CSF1 [PMID 8193360, 20960276, 26364587]; CSF1R [PMID 7884313, 20960276, 26364587]; CSF2 [PMID 8193360, 20960276, 26364587, 32347412]; CTSLP8 [PMID 25720493, 34510316]; CYP2E1 [PMID 18845238, 20960276, 26364587]; DDAH2 [PMID 20960276, 26364587, 32135237]; DEK [PMID 25720493, 28558019]; EDN1 [PMID 11187978, 20960276, 26364587]; ESR1 [PMID 18296501, 20960276, 26364587]; F2 [PMID 8408661, 15342215, 20960276, 22244921, 26364587]; FAM66C [PMID 34418280].
INS catalyses a step that follows the step catalysed by FASN [PMID 26670611]; G3BP1 [PMID 25720493, 35945655]; GCLM [PMID 12975258, 20960276, 26364587]; HLA-DRB1 [PMID 17075829, 20960276, 26364587]; HMOX1 [PMID 20888885, 20960276, 26364587]; IFNG [PMID 10205001, 11161985, 11520904, 11529938, 11907163, 12244038 and 12 more]; IL1A [PMID 16968468, 20960276, 26364587]; IL1B [PMID 7519435, 8903404, 8982730, 9312173, 9576743, 9698594 and 23 more]; IL4 [PMID 12115740, 20960276, 26364587]; IL5 [PMID 18206661, 20960276, 26364587]; KCND2 [PMID 34418280]; KHK [PMID 19158351]; KNG1 [PMID 10535458, 12672649, 20960276, 26364587]; LEP [PMID 9312173, 20960276, 26364587]; MFN2 [PMID 24898700]; MIR23B [PMID 34418280]; MT-CO3 [PMID 17428446]; MYH7 [PMID 29741611]; NOS1 [PMID 10206825, 10956627, 17098364, 20960276, 25766886, 26364587]; NOS2 [PMID 8975779, 9288130, 9706149, 9743513, 10188978, 10450786 and 61 more]; NOS3 [PMID 10956627, 11740345, 12677255, 15207323, 15956360, 16344378 and 13 more]; NOX5 [PMID 18556569, 20960276, 26364587]; NQO1 [PMID 17490654, 20960276, 26364587]; NR1I3 [PMID 25720493, 32428594]; PARP1 [PMID 21767558].
INS catalyses a step that follows the step catalysed by PIK3CA [PMID 20960276, 25601987, 26364587]; PKM [PMID 22574221, 25720493]; PPARG [PMID 16527820, 20960276, 26364587, 26670611]; PRKAA1 [PMID 20580385, 20960276, 26364587]; PRL [PMID 20960276, 21688280, 26364587]; PTGS2 [PMID 20960276, 21300668, 26364587]; SHBG [PMID 11889176, 16926255]; SLC25A14 [PMID 20600837]; SLC2A4 [PMID 34904774]; SLC46A1 [PMID 21879757]; SLC7A7 [PMID 11544277, 20960276, 26364587]; SNCA [PMID 24989254]; SOD1 [PMID 12489993, 20960276, 26364587]; SOD2 [PMID 11929863, 20110409, 20960276, 23964924, 26364587]; SRC [PMID 18296501, 20960276, 26364587]; TGFB1 [PMID 35366062]; TNF [PMID 12723939, 16492401, 16754782, 16968468, 17026986, 17157857 and 9 more]; TP53 [PMID 21042727, 33070465]; UCP1 [PMID 26670611]; VDAC1 [PMID 22858589]; XDH [PMID 20888885, 20960276, 26364587]; YWHAZ [PMID 25720493, 35945655].
INS catalyses a step that precedes the step catalysed by AGT [PMID 16003179, 16373398, 17666345, 23504962, 28951307]; CYP2E1 [PMID 19900514, 26739624]; F2 [PMID 2030746, 26739624, 35288162]; GJA1 [PMID 17687502, 26739624]; GPX1 [PMID 8428933, 15184668, 22031853]; GPX2 [PMID 8428933, 22031853]; GSR [PMID 1901343, 3511099, 7956951, 8725009, 8895337, 9589670 and 20 more]; GSTA1 [PMID 8886613, 9084911, 15946636, 26739624]; GSTA2 [PMID 9084911, 9877184, 15946636, 26739624]; GSTA4 [PMID 14727915, 26739624]; GSTM1 [PMID 6095330, 7826396, 8886613, 9084911, 9545290, 10973735 and 1 more]; GSTM2 [PMID 8924604, 10858281, 26739624]; GSTM3 [PMID 9545290, 26739624]; GSTP1 [PMID 7826396, 8886613, 9877184, 15231573, 22031853, 26739624]; GSTT1 [PMID 14727918, 26739624]; GSTZ1 [PMID 1846734, 22031853, 26739624]; IFNG [PMID 16373398, 23504962, 28242320, 28951307, 34352350]; LDHB [PMID 3511099, 7956951, 8725009, 8895337, 9589670, 11162573 and 20 more]; LPL [PMID 15910848]; MPO [PMID 22031853, 26739624, 34085520]; NNT [PMID 3511099, 7956951, 8725009, 8895337, 9589670, 11162573 and 20 more]; NOS3 [PMID 16373398, 20562903, 23504962, 28951307]; NR1I3 [PMID 3511099, 7956951, 8725009, 8895337, 9589670, 11162573 and 20 more]; OAS1 [PMID 15732009, 26739624]; PANX1 [PMID 19213873, 26739624].
INS catalyses a step that precedes the step catalysed by PC [PMID 3511099, 7956951, 8725009, 8895337, 9589670, 11162573 and 20 more]; PPARD [PMID 29289645]; SOD1 [PMID 3511099, 7956951, 8725009, 8895337, 9589670, 11162573 and 22 more]; SOD2 [PMID 22031853, 22429591]; TNF [PMID 16373398, 23504962, 28951307, 32613688].
INS changes the state of ABCC1 [PMID 15579473, 26739624]; ACACA; ADIPOQ [PMID 3511099, 7956951, 8725009, 8895337, 9589670, 11162573 and 21 more]; AGER [PMID 3511099, 7956951, 8725009, 8895337, 9589670, 11162573 and 20 more]; AKR1B1 [PMID 11306073, 26739624]; AKT1 [PMID 8524413, 8617294, 8978681, 9065430, 9108028, 9109420 and 23 more]; ALB [PMID 3511099, 7956951, 8725009, 8895337, 9589670, 11162573 and 24 more]; AMY1A [PMID 22031853, 32714076]; APOB [PMID 3511099, 7956951, 8725009, 8895337, 9589670, 11162573 and 20 more]; APOE [PMID 3511099, 7956951, 8725009, 8895337, 9589670, 11162573 and 20 more]; APP [PMID 2173694, 11334413, 16483873, 17405930, 17785466, 20165829 and 9 more]; AS3MT [PMID 22031853, 22955273, 25349987, 26739624, 27721063]; ATF4 [PMID 24515801, 26739624]; ATM [PMID 22031853, 30296409]; ATP7A [PMID 21242307, 22031853]; ATP7B [PMID 21242307, 22031853]; AZGP1 [PMID 3511099, 7956951, 8725009, 8895337, 9589670, 11162573 and 20 more]; BECN1 [PMID 20525898, 22031853]; BID [PMID 2173694, 3511099, 7956951, 8725009, 8895337, 9589670 and 44 more]; BRD4 [PMID 22031853, 24759736]; C1R [PMID 3511099, 7956951, 8725009, 8895337, 9589670, 11162573 and 20 more]; C1S [PMID 3511099, 7956951, 8725009, 8895337, 9589670, 11162573 and 20 more]; CALU [PMID 3511099, 7956951, 8725009, 8895337, 9589670, 11162573 and 20 more]; CASP1 [PMID 3511099, 7956951, 8725009, 8895337, 9589670, 11162573 and 22 more]; CASP3 [PMID 2173694, 3511099, 7956951, 8725009, 8895337, 9589670 and 97 more].
INS changes the state of CASP7 [PMID 10222263, 16373398, 22031853, 23504962, 24515801, 26739624 and 2 more]; CASP8 [PMID 16362452, 20620209, 21680998, 24515801, 25734695, 26739624]; CASP9 [PMID 2173694, 3511099, 7956951, 8725009, 8895337, 9589670 and 41 more]; CAV1 [PMID 12036959, 16388599, 21705337, 22031853, 25512378]; CAVIN1 [PMID 21705337, 22031853]; CCK [PMID 20699433]; CCL2 [PMID 3511099, 7956951, 8725009, 8895337, 9589670, 10919993 and 31 more]; CCL21 [PMID 22031853, 33491125]; CCL25 [PMID 22031853, 33491125]; CCL26 [PMID 22031853, 33491125]; CCL5 [PMID 10919993, 13678430, 16373398, 21963154, 22031853, 23504962 and 2 more]; CD59 [PMID 12361925, 17045307, 22031853]; CDH1 [PMID 18791180, 22031853]; CDH5 [PMID 22031853, 24211779]; CDKN1A [PMID 22031853, 29486183]; CEACAM1 [PMID 3511099, 7956951, 8725009, 8895337, 9589670, 11162573 and 20 more]; CEBPA [PMID 3511099, 7956951, 8725009, 8895337, 9589670, 11162573 and 20 more]; CEBPB [PMID 3511099, 7956951, 8725009, 8895337, 9378980, 9589670 and 22 more]; CEBPD [PMID 3511099, 7956951, 8725009, 8895337, 9589670, 11162573 and 20 more]; CFL1 [PMID 3511099, 7956951, 8725009, 8895337, 9589670, 11162573 and 20 more]; CHD2 [PMID 3511099, 7956951, 8725009, 8895337, 9589670, 11162573 and 20 more]; CLU [PMID 21242307, 22031853]; COL1A1 [PMID 3511099, 7956951, 8725009, 8895337, 9589670, 11162573 and 20 more]; COL1A2 [PMID 3511099, 7956951, 8725009, 8895337, 9589670, 11162573 and 20 more]; COL3A1 [PMID 3511099, 7956951, 8725009, 8895337, 9589670, 11162573 and 20 more].
INS changes the state of COL4A2 [PMID 3511099, 7956951, 8725009, 8895337, 9589670, 11162573 and 20 more]; COL5A1 [PMID 3511099, 7956951, 8725009, 8895337, 9589670, 11162573 and 20 more]; COL6A1 [PMID 3511099, 7956951, 8725009, 8895337, 9589670, 11162573 and 20 more]; COL6A2 [PMID 3511099, 7956951, 8725009, 8895337, 9589670, 11162573 and 20 more]; CREB3L3 [PMID 23894352]; CTNNB1 [PMID 22031853, 24211779]; CTSL [PMID 3511099, 7956951, 8725009, 8895337, 9589670, 11162573 and 20 more]; CXCL1 [PMID 22031853, 33491125]; CXCL10 [PMID 13678430, 16373398, 23504962, 28951307]; CXCL5 [PMID 3511099, 7956951, 8725009, 8895337, 9589670, 11162573 and 22 more]; CXCL6 [PMID 22031853, 33491125]; CXCL8 [PMID 3511099, 7956951, 8725009, 8895337, 8969274, 9589670 and 33 more]; CYCS [PMID 10222263, 10356289, 10358093, 16373398, 20525898, 22031853 and 2 more]; CYP27A1 [PMID 23894352]; CYP3A4 [PMID 18206979, 26739624]; CYP7A1 [PMID 23894352]; DAXX [PMID 3511099, 7956951, 8725009, 8895337, 9589670, 11162573 and 20 more]; DKK4 [PMID 22031853, 33491125]; EDN1 [PMID 3511099, 7956951, 8725009, 8895337, 9589670, 11162573 and 23 more]; EIF2AK3; EIF2S1; EIF4E [PMID 9545260, 22031853]; EIF4EBP1 [PMID 9545260, 22031853]; ENO1 [PMID 3511099, 7956951, 8725009, 8895337, 9589670, 11162573 and 20 more]; ENO2 [PMID 3511099, 7956951, 8725009, 8895337, 9589670, 11162573 and 20 more].
INS changes the state of EP300 [PMID 3511099, 7956951, 8725009, 8895337, 9589670, 11162573 and 20 more]; ERBB2 [PMID 2173694, 3511099, 7956951, 8725009, 8895337, 9589670 and 31 more]; ERN1; FGF2 [PMID 8849686, 22031853]; FGFR1 [PMID 8849686, 22031853]; FN1 [PMID 3511099, 7956951, 8725009, 8895337, 9589670, 11162573 and 24 more]; FOXO4 [PMID 10102273, 10217147, 10358014, 10480625, 10913147, 11779849 and 3 more]; GAPDH [PMID 21827172, 26739624]; GCG [PMID 838844, 3511099, 7956951, 8725009, 8895337, 9589670 and 21 more]; GH1 [PMID 838844, 1890151, 3511099, 7956951, 8725009, 8895337 and 22 more]; GHRL [PMID 3511099, 7956951, 8725009, 8895337, 9589670, 11089560 and 31 more]; GPT [PMID 3511099, 7956951, 8725009, 8895337, 9589670, 11162573 and 20 more]; GSDMD [PMID 3511099, 7956951, 8725009, 8895337, 9589670, 11162573 and 20 more]; GSK3A [PMID 28984034]; GSK3B [PMID 28984034, 34920032]; GSN [PMID 3511099, 7956951, 8725009, 8895337, 9589670, 11162573 and 20 more]; GSTA1 [PMID 12147362, 26739624]; GSTA3 [PMID 15454730, 15595823, 26739624]; GSTM1 [PMID 22085405, 26739624]; GSTZ1 [PMID 9396740, 11327815, 12852784, 15173170, 26739624]; GUCY1A1 [PMID 16373398, 23504962, 28951307]; GUCY1B1 [PMID 16373398, 23504962, 28951307]; GYS1; HBB [PMID 3511099, 7956951, 8725009, 8895337, 9589670, 11162573 and 21 more]; HIBCH [PMID 3511099, 7956951, 8725009, 8895337, 9589670, 11162573 and 20 more].
INS changes the state of HIF1A [PMID 3511099, 7956951, 8725009, 8895337, 9589670, 11162573 and 20 more]; HMGB1 [PMID 3511099, 7956951, 8725009, 8895337, 9589670, 11162573 and 22 more]; HMOX1 [PMID 21552291, 22031853]; HNF4A [PMID 3511099, 7956951, 8725009, 8895337, 9589670, 11162573 and 20 more]; HP [PMID 3511099, 7956951, 8725009, 8895337, 9589670, 11162573 and 20 more]; HPRT1 [PMID 7508562, 16373398, 22031853, 22303861, 22539617, 23504962 and 2 more]; HRAS [PMID 7806540, 7809106, 7983051, 8114695, 8144662, 8196603 and 8 more]; HSP90AA1 [PMID 2173694, 3511099, 7956951, 8725009, 8895337, 9589670 and 31 more]; HSP90B1 [PMID 3511099, 7956951, 8725009, 8895337, 9589670, 11162573 and 20 more]; HSPA1A [PMID 17513788, 22031853]; HSPB1 [PMID 3511099, 7956951, 8725009, 8895337, 9589670, 11162573 and 20 more]; ICAM1 [PMID 3511099, 7956951, 8725009, 8895337, 9589670, 11162573 and 22 more]; IDO1 [PMID 16373398, 16834326, 23504962, 28951307]; IFNG [PMID 13678430, 16373398, 17079650, 18214930, 23504962, 26739624 and 1 more]; IGF1R [PMID 24648896]; IKBKG [PMID 22031853, 30296409]; IL10 [PMID 13678430, 16373398, 18214930, 23504962, 26739624, 28951307]; IL13 [PMID 17079650, 18214930, 26739624]; IL18 [PMID 3511099, 7956951, 8725009, 8895337, 9589670, 11162573 and 23 more]; IL1B [PMID 3511099, 7956951, 8725009, 8895337, 9589670, 11162573 and 30 more]; IL1R1 [PMID 16354686, 22031853]; IL22 [PMID 22031853, 33491125]; IL4 [PMID 18214930, 26739624]; IL5 [PMID 13678430, 16373398, 23504962, 28951307]; IL6 [PMID 3511099, 7956951, 8725009, 8895337, 9378980, 9589670 and 45 more].
INS changes the state of IL6ST [PMID 22031853, 33491125]; INSR [PMID 2542339, 3166375, 23576437]; IRS1 [PMID 3511099, 7956951, 8725009, 8895337, 9589670, 10430617 and 24 more]; JUN [PMID 3511099, 7956951, 8725009, 8895337, 9589670, 11162573 and 21 more]; KCNMA1 [PMID 3511099, 7956951, 8725009, 8895337, 9589670, 11162573 and 20 more]; KCNMB1 [PMID 3511099, 7956951, 8725009, 8895337, 9589670, 11162573 and 20 more]; KEAP1 [PMID 22031853, 25742418]; LHB [PMID 22031853, 33491125]; MAFA [PMID 3511099, 7956951, 8725009, 8895337, 9589670, 11162573 and 19 more]; MAP2K7 [PMID 22031853, 28939911]; MAP3K5 [PMID 3511099, 7956951, 8725009, 8895337, 9589670, 11162573 and 22 more]; MAPK1 [PMID 26364587, 28866332]; MAPK3 [PMID 26364587, 28866332]; MDM2 [PMID 21552291, 22031853]; MIF [PMID 22031853, 33491125]; MMP1 [PMID 3511099, 7956951, 8725009, 8895337, 9589670, 11162573 and 19 more]; MMP2 [PMID 3511099, 7956951, 8725009, 8895337, 9589670, 11162573 and 24 more]; MMP9 [PMID 3511099, 7956951, 8725009, 8895337, 9589670, 11162573 and 25 more]; MT1A [PMID 10548558, 16373398, 23504962, 28951307]; MTOR [PMID 3511099, 7956951, 8725009, 8895337, 9589670, 11162573 and 23 more]; MYD88 [PMID 16354686, 22031853]; NAMPT [PMID 3511099, 7956951, 8725009, 8895337, 9589670, 11162573 and 20 more]; NCOR1 [PMID 3511099, 7956951, 8725009, 8895337, 9589670, 11162573 and 20 more]; NFE2L2 [PMID 22031853, 24866057, 29486183]; NFKB1 [PMID 9378980, 9973483, 10022265, 11961005, 17640567, 22031853 and 1 more].
INS changes the state of NFKBIA [PMID 21347231, 22031853, 26806094]; NOS3 [PMID 19105596, 22031853]; NOTCH1 [PMID 22031853, 25108166]; NR2F1 [PMID 3511099, 7956951, 8725009, 8895337, 9589670, 11162573 and 20 more]; PAIP2 [PMID 3511099, 7956951, 8725009, 8895337, 9589670, 11162573 and 20 more]; PARP1 [PMID 2173694, 3511099, 7956951, 8725009, 8895337, 9589670 and 63 more]; PEBP1 [PMID 3511099, 7956951, 8725009, 8895337, 9589670, 11162573 and 20 more]; PIK3C3 [PMID 20525898, 22031853]; PIK3R1 [PMID 1375946, 1381348, 1718989, 3511099, 7499247, 7513258 and 53 more]; PKM [PMID 3511099, 7956951, 8725009, 8895337, 9589670, 11162573 and 20 more]; PPARGC1A [PMID 3511099, 7956951, 8725009, 8895337, 9589670, 10480625 and 26 more]; PPY [PMID 15998659]; PSMB5 [PMID 3511099, 7956951, 8725009, 8895337, 9589670, 11162573 and 20 more]; PTGDS [PMID 3511099, 7956951, 8725009, 8895337, 9589670, 11162573 and 20 more]; PTK2 [PMID 2173694, 3511099, 7956951, 8725009, 8895337, 9388267 and 119 more]; PYY [PMID 15998659]; RB1; RELA [PMID 3511099, 7956951, 8725009, 8895337, 9378980, 9589670 and 31 more]; RETN; RPS6 [PMID 23799852]; RPS6KB1; S100A12 [PMID 3511099, 7956951, 8725009, 8895337, 9589670, 11162573 and 20 more]; S100A8 [PMID 3511099, 7956951, 8725009, 8895337, 9589670, 11162573 and 20 more]; S100A9 [PMID 3511099, 7956951, 8725009, 8895337, 9589670, 11162573 and 20 more]; SELE [PMID 3511099, 7956951, 8725009, 8895337, 9589670, 11162573 and 22 more].
INS changes the state of SELENOP [PMID 18972406]; SERPINE1 [PMID 3511099, 7956951, 8725009, 8895337, 9589670, 11162573 and 20 more]; SERPINF1 [PMID 3511099, 7956951, 8725009, 8895337, 9589670, 11162573 and 20 more]; SHBG [PMID 3511099, 7956951, 8725009, 8895337, 9589670, 11162573 and 20 more]; SIRT1 [PMID 3511099, 7956951, 8725009, 8895337, 9589670, 11162573 and 23 more]; SLC2A5 [PMID 3511099, 7956951, 8725009, 8895337, 9589670, 11162573 and 20 more]; SOD1 [PMID 3511099, 7956951, 8725009, 8895337, 9589670, 11162573 and 25 more]; SOD2 [PMID 3511099, 7956951, 8725009, 8895337, 9589670, 11162573 and 21 more]; SP1 [PMID 19105596, 22031853]; SPP1 [PMID 22031853, 33491125]; SREBF1; SREBF2 [PMID 18032389, 22031853]; SRI [PMID 3511099, 7956951, 8725009, 8895337, 9589670, 11162573 and 20 more]; TAGLN [PMID 3511099, 7956951, 8725009, 8895337, 9589670, 11162573 and 20 more]; TAS1R1 [PMID 3511099, 7956951, 8725009, 8895337, 9589670, 11162573 and 20 more]; TAS1R2 [PMID 3511099, 7956951, 8725009, 8895337, 9589670, 11162573 and 20 more]; TAS1R3 [PMID 3511099, 7956951, 8725009, 8895337, 9589670, 11162573 and 20 more]; TCF19 [PMID 3511099, 7956951, 8725009, 8895337, 9589670, 11162573 and 20 more]; TGFB1 [PMID 3511099, 7956951, 8725009, 8895337, 9589670, 11162573 and 20 more]; TIMP1 [PMID 3511099, 7956951, 8725009, 8895337, 9589670, 11162573 and 20 more]; TK1 [PMID 16373398, 22303861, 23504962, 28454271, 28951307]; TNF [PMID 3511099, 7539275, 7956951, 8725009, 8895337, 9589670 and 40 more]; TNFRSF11B [PMID 3511099, 7956951, 8725009, 8895337, 9589670, 11162573 and 21 more]; TNFRSF1A [PMID 15550384, 22031853, 33491125]; TNFSF13B [PMID 22031853, 33491125].
INS changes the state of TP53 [PMID 12807757, 15242773, 21552291, 22031853, 26739624]; TRAF6 [PMID 16354686, 22031853]; TXN [PMID 3511099, 7956951, 8725009, 8895337, 9589670, 11162573 and 20 more]; UCHL3 [PMID 3511099, 7956951, 8725009, 8895337, 9589670, 11162573 and 20 more]; VCAM1 [PMID 3511099, 7956951, 8725009, 8895337, 9589670, 11162573 and 22 more]; VDAC1 [PMID 20937774, 22031853, 28343033]; VDAC2 [PMID 22031853, 29229420]; VEGFA [PMID 3511099, 7956951, 8725009, 8895337, 9589670, 11162573 and 22 more]; VIM [PMID 3511099, 7956951, 8725009, 8895337, 9589670, 11162573 and 20 more]; XBP1 [PMID 3511099, 7956951, 8725009, 8895337, 9589670, 11162573 and 22 more]; XRCC5 [PMID 3511099, 7956951, 8725009, 8895337, 9589670, 11162573 and 20 more]; XRCC6 [PMID 3511099, 7956951, 8725009, 8895337, 9589670, 11162573 and 20 more]; YY1 [PMID 3511099, 7956951, 8725009, 8895337, 9589670, 11162573 and 20 more].
INS controls consumption of chelidonine [PMID 26739624]; chlorzoxazone [PMID 26739624]; ethanol [PMID 26739624]; menadione [PMID 22031853].
INS controls expression of A2M [PMID 28628672]; AAMDC [PMID 28628672]; AAMP [PMID 28628672]; ABCA1 [PMID 25932594]; ABCA11P [PMID 28628672]; ABCB9 [PMID 28628672]; ABCC3 [PMID 28628672]; ABCC5 [PMID 28628672]; ABCD2 [PMID 28628672]; ABCF1 [PMID 28628672]; ABHD11 [PMID 28628672]; ABHD17C [PMID 28628672]; ABHD2 [PMID 28628672]; ABHD5 [PMID 28628672]; ABI2 [PMID 28628672]; ABI3 [PMID 28628672]; ABI3BP [PMID 28628672]; ABL2 [PMID 28628672]; ABLIM2 [PMID 28628672]; ABRACL [PMID 28628672]; ACACA [PMID 19724016, 33476690]; ACACB [PMID 28628672]; ACAD8 [PMID 28628672]; ACAD9 [PMID 28628672]; ACADSB [PMID 32613381].
INS controls expression of ACAN [PMID 28628672]; ACAT1 [PMID 28628672]; ACBD5 [PMID 28628672]; ACBD7 [PMID 28628672]; ACIN1 [PMID 28628672]; ACOT11 [PMID 28628672]; ACOT7 [PMID 28628672]; ACP4 [PMID 28628672]; ACSF2 [PMID 28628672]; ACSL1 [PMID 28628672]; ACSS2 [PMID 28628672]; ACTA2 [PMID 26435214, 26739621, 26806094, 29535048]; ACTN1 [PMID 28628672]; ACTR1A [PMID 28628672]; ACTR2 [PMID 28628672]; ACTR3 [PMID 28628672]; ACTR6 [PMID 28628672]; ACVR1C [PMID 28628672]; ACVRL1 [PMID 28628672]; ADA [PMID 28628672]; ADAM15 [PMID 28628672]; ADAM17 [PMID 28628672]; ADAM19 [PMID 28628672]; ADAMTS9 [PMID 28628672]; ADAMTSL1 [PMID 28628672].
INS controls expression of ADCY1 [PMID 28628672]; ADCY3 [PMID 28628672]; ADCY4 [PMID 28628672]; ADCY6 [PMID 28628672]; ADD3 [PMID 28628672]; ADGRD1 [PMID 28628672]; ADGRL2 [PMID 28628672]; ADH1A [PMID 28628672]; ADH1C [PMID 28628672]; ADH4 [PMID 28628672]; ADHFE1 [PMID 28628672]; ADIPOQ [PMID 23086663, 23152186, 28031460, 28285642, 28628672, 29782964 and 5 more]; ADIRF [PMID 28628672]; ADO [PMID 28628672]; ADORA2B [PMID 28628672]; ADPGK [PMID 28628672]; ADRA1B [PMID 28628672]; ADRA2A [PMID 28628672]; ADRA2C [PMID 28628672]; AFF1 [PMID 28628672]; AFF4 [PMID 28628672]; AFG3L1P [PMID 28628672]; AFG3L2 [PMID 28628672]; AFTPH [PMID 28628672]; AGA [PMID 28628672].
INS controls expression of AGAP7P [PMID 28628672]; AGO2 [PMID 28628672]; AGO3 [PMID 28628672]; AGPAT1 [PMID 28628672]; AGPAT4-IT1 [PMID 28628672]; AGPS [PMID 28628672]; AGRN [PMID 28628672]; AGT [PMID 28628672, 31596606]; AGTR1 [PMID 28628672]; AHCYL1 [PMID 28628672]; AHNAK [PMID 28628672]; AHNAK2 [PMID 28628672]; AHSA2P [PMID 28628672]; AIDA [PMID 28628672]; AIG1 [PMID 28628672]; AIP [PMID 28628672]; AK1 [PMID 28628672]; AK3 [PMID 28628672]; AK4 [PMID 28628672]; AKAP10 [PMID 28628672]; AKAP12 [PMID 28628672]; AKIRIN1 [PMID 28628672]; AKR1A1 [PMID 28628672]; AKR1B1 [PMID 28628672]; AKR1C1 [PMID 28628672].
INS controls expression of AKR1C3 [PMID 28628672]; AKT1; ALAS1 [PMID 15123725, 28628672]; ALDH16A1 [PMID 28628672]; ALDH1A3 [PMID 28628672]; ALDH1L1 [PMID 28628672]; ALDH4A1 [PMID 28628672]; ALDOA [PMID 28628672]; ALDOC [PMID 28628672]; ALG14 [PMID 28628672]; ALG3 [PMID 28628672]; ALOX12B [PMID 28628672]; ALPK1 [PMID 28628672]; ALPL [PMID 28628672]; ALS2CL [PMID 28628672]; ALYREF [PMID 28628672]; AMIGO2 [PMID 28628672]; AMIGO3 [PMID 28628672]; AMOTL2 [PMID 28628672]; AMPD2 [PMID 28628672]; AMPH [PMID 28628672]; AMT [PMID 28628672]; AMY1C [PMID 28628672]; ANAPC1 [PMID 28628672]; ANAPC10 [PMID 28628672].
INS controls expression of ANGPT1 [PMID 28628672]; ANGPTL1 [PMID 28628672]; ANKFY1 [PMID 28628672]; ANKMY2 [PMID 28628672]; ANKRD11 [PMID 28628672]; ANKRD12 [PMID 28628672]; ANKRD13A [PMID 28628672]; ANKRD13B [PMID 28628672]; ANKRD24 [PMID 28628672]; ANKRD36B [PMID 28628672]; ANKRD36BP1 [PMID 28628672]; ANKRD36BP2 [PMID 28628672]; ANKRD36C [PMID 28628672]; ANKRD37 [PMID 28628672]; ANKRD49 [PMID 28628672]; ANKRD53 [PMID 28628672]; ANKS1A [PMID 28628672]; ANKZF1 [PMID 28628672]; ANP32A-IT1 [PMID 28628672]; ANP32BP1 [PMID 28628672]; ANTXR2 [PMID 28628672]; ANXA10 [PMID 28628672]; ANXA11 [PMID 28628672]; ANXA2P3 [PMID 28628672]; ANXA3 [PMID 28628672].
INS controls expression of ANXA6 [PMID 28628672]; AOC3 [PMID 28628672]; AOX1 [PMID 28628672]; AP1B1 [PMID 28628672]; AP1G1 [PMID 28628672]; AP1S2 [PMID 28628672]; AP2A1 [PMID 28628672]; AP3B2 [PMID 28628672]; AP3M2 [PMID 28628672]; AP3S1 [PMID 28628672]; AP3S2 [PMID 28628672]; AP5B1 [PMID 28628672]; APCDD1 [PMID 28242765, 28628672]; APEH [PMID 28628672]; APMAP [PMID 28628672]; APOBEC3G [PMID 28628672]; APOC1 [PMID 28628672]; APOD [PMID 28628672]; APOL3 [PMID 28628672]; APOL4 [PMID 28628672]; APOL6 [PMID 28628672]; APOO [PMID 28628672]; APPL1 [PMID 28628672]; AQP7 [PMID 28628672]; AQP7P2 [PMID 28628672].
INS controls expression of ARAF [PMID 28628672]; AREG [PMID 28628672]; ARF1 [PMID 28628672]; ARF3 [PMID 28628672]; ARGLU1 [PMID 28628672]; ARHGAP20 [PMID 28628672]; ARHGAP22 [PMID 28628672]; ARHGAP29 [PMID 28628672]; ARHGAP39 [PMID 28628672]; ARHGAP5-AS1 [PMID 28628672]; ARHGEF1 [PMID 28628672]; ARHGEF2 [PMID 28628672]; ARHGEF28 [PMID 28628672]; ARHGEF9 [PMID 28628672]; ARID2 [PMID 28628672]; ARID5A [PMID 28628672]; ARIH2 [PMID 28628672]; ARIH2OS [PMID 28628672]; ARL17A [PMID 28628672]; ARL17B [PMID 28628672]; ARL2BP [PMID 28628672]; ARL6IP4 [PMID 28628672]; ARL8A [PMID 28628672]; ARMC9 [PMID 28628672]; ARMCX1 [PMID 28628672].
INS controls expression of ARNT2 [PMID 28628672]; ARPC1B [PMID 28628672]; ARPC3 [PMID 28628672]; ARPC5 [PMID 28628672]; ARPC5L [PMID 28628672]; ARRDC2 [PMID 28628672]; ARSG [PMID 28628672]; ASB7 [PMID 28628672]; ASCC3 [PMID 28628672]; ASH1L-AS1 [PMID 28628672]; ASL [PMID 28628672]; ASMTL-AS1 [PMID 28628672]; ASPA [PMID 28628672]; ASPH [PMID 28628672]; ASPN [PMID 28628672]; ASPRV1 [PMID 28628672]; ASPSCR1 [PMID 28628672]; ASRGL1 [PMID 28628672]; ASS1P13 [PMID 28628672]; ASXL2 [PMID 28628672]; ATF6 [PMID 28628672]; ATG5 [PMID 28628672]; ATG7 [PMID 28628672]; ATL3 [PMID 28628672]; ATOSA [PMID 28628672].
INS controls expression of ATP13A3 [PMID 28628672]; ATP1A1 [PMID 22162761]; ATP1A2 [PMID 28628672]; ATP1B2 [PMID 28628672]; ATP2A2 [PMID 28628672]; ATP5F1A [PMID 28628672]; ATP5F1D [PMID 28628672]; ATP5MC1P5 [PMID 28628672]; ATP5MF [PMID 28628672]; ATP6AP1 [PMID 28628672]; ATP6AP1L [PMID 28628672]; ATP6V0A1 [PMID 28628672]; ATP6V0B [PMID 28628672]; ATP6V0D1 [PMID 28628672]; ATRIP [PMID 28628672]; ATXN2 [PMID 28628672]; ATXN7L1 [PMID 28628672]; AZGP1 [PMID 28628672]; AZIN2 [PMID 28628672]; B3GALNT2 [PMID 28628672]; B3GALT4 [PMID 28628672]; B3GALT5-AS1 [PMID 28628672]; B3GNT2 [PMID 28628672]; B3GNT5 [PMID 28628672]; B3GNT9 [PMID 28628672].
INS controls expression of B4GALT5 [PMID 28628672]; B4GALT7 [PMID 28628672]; BAD; BAG2 [PMID 28628672]; BAG4 [PMID 28628672]; BAG5 [PMID 28628672]; BAIAP2L2 [PMID 28628672]; BAX [PMID 26364587, 28628672]; BAZ2A [PMID 28628672]; BBIP1 [PMID 28628672]; BBLN [PMID 28628672]; BBOF1 [PMID 28628672]; BBS1 [PMID 28628672]; BBS7 [PMID 28628672]; BCAP31 [PMID 28628672]; BCAS3 [PMID 28628672]; BCAS4 [PMID 28628672]; BCDIN3D [PMID 28628672]; BCHE [PMID 28628672]; BCL2 [PMID 26364587, 28628672]; BCL2L11 [PMID 28628672]; BCL2L13 [PMID 28628672]; BCL2L2 [PMID 26364587, 28628672]; BCL7A [PMID 28628672]; BCL7B [PMID 28628672].
INS controls expression of BCLAF1 [PMID 28628672]; BDH2 [PMID 28628672]; BDKRB1 [PMID 28628672]; BEST1 [PMID 28628672]; BEST2 [PMID 28628672]; BEX1 [PMID 28628672]; BGLAP [PMID 25932594, 32473317]; BHLHE40 [PMID 28628672]; BHMT2 [PMID 28628672]; BICRAL [PMID 28628672]; BIRC2 [PMID 28628672]; BIRC5 [PMID 28628672]; BIVM [PMID 28628672]; BMAL1 [PMID 28628672]; BMI1 [PMID 28628672]; BMP2K [PMID 28628672]; BMP6 [PMID 28628672]; BMPR1A [PMID 28628672]; BMS1 [PMID 28628672]; BNC1 [PMID 28628672]; BNC2 [PMID 28628672]; BOD1L1 [PMID 28628672]; BORCS5 [PMID 28628672]; BORCS6 [PMID 28628672]; BPNT2 [PMID 28628672].
INS controls expression of BRD10 [PMID 28628672]; BRD3 [PMID 28628672]; BRD7 [PMID 28628672]; BRD9 [PMID 28628672]; BRIX1 [PMID 28628672]; BROX [PMID 28628672]; BST1 [PMID 28628672]; BTAF1 [PMID 28628672]; BTBD6 [PMID 28628672]; BTBD7 [PMID 28628672]; BTD [PMID 28628672]; BTG1 [PMID 28628672]; BTG2 [PMID 28628672]; BTN3A1 [PMID 28628672]; BTNL2 [PMID 28628672]; BTRC [PMID 28628672]; BUB3 [PMID 28628672]; C1GALT1C1 [PMID 28628672]; C1QTNF1 [PMID 28628672]; C1QTNF5 [PMID 28628672]; C1QTNF6 [PMID 28628672]; C1R [PMID 28628672]; C1S [PMID 28628672]; C2CD2 [PMID 28628672]; C5 [PMID 28628672].
INS controls expression of C6 [PMID 28628672]; CA12 [PMID 28628672]; CA2 [PMID 28628672]; CABLES1 [PMID 28628672]; CABP4 [PMID 28628672]; CACNA2D4 [PMID 28628672]; CACNB3 [PMID 28628672]; CAD [PMID 28628672]; CALB2 [PMID 28628672]; CALHM5 [PMID 28628672]; CALML4 [PMID 28628672]; CAMK2D [PMID 28628672]; CAMSAP1 [PMID 28628672]; CAMSAP2 [PMID 28628672]; CANT1 [PMID 28628672]; CAP1P1 [PMID 28628672]; CAPN1 [PMID 28628672]; CAPN2 [PMID 28628672]; CAPN3 [PMID 28628672]; CAPNS1 [PMID 28628672]; CAPNS2 [PMID 28628672]; CAPRIN2 [PMID 28628672]; CAPS2 [PMID 28628672]; CARD10 [PMID 28628672]; CARD6 [PMID 28628672].
INS controls expression of CARS1 [PMID 28628672]; CARS2 [PMID 28628672]; CASC15 [PMID 28628672]; CASP3 [PMID 28628672]; CASP6 [PMID 28628672]; CASP7 [PMID 28628672]; CAT [PMID 28628672]; CAV2 [PMID 28628672]; CAVIN2 [PMID 28628672]; CBARP [PMID 28628672]; CBX1 [PMID 28628672]; CBX7 [PMID 28628672]; CBX8 [PMID 28628672]; CC2D1A [PMID 28628672]; CCDC103 [PMID 28628672]; CCDC107 [PMID 28628672]; CCDC117 [PMID 28628672]; CCDC120 [PMID 28628672]; CCDC121 [PMID 28628672]; CCDC127 [PMID 28628672]; CCDC136 [PMID 28628672]; CCDC137 [PMID 28628672]; CCDC144BP [PMID 28628672]; CCDC146 [PMID 28628672]; CCDC167 [PMID 28628672].